Pathway figure: Molecular Mechanisms of Ferroptosis and Its Roles in Hematologic Malignancies
Paper: Molecular Mechanisms of Ferroptosis and Its Roles in Hematologic Malignancies. Yan Zhao, et al. Front Oncol. 2021;11:743006. PMC8582018, F1
Text mining of the figure suggests these Homo sapiens genes: ACSL4, LPCAT3, POR, KLHL27, SLC7A11, SLC3A2, GPX4, HSPB1, STEAP3, ATG7, ATG5, NCOA4, KEAP1, IREB2
Text mining of the figure suggests these Mus musculus genes: Acsl4, Lpcat3, Por, Ipp, H2, Slc7a11, Slc3a2, Gpx4, Hspb1, Steap3, Atg7, Atg5, Ncoa4, Keap1, Ireb2

Caption: Molecular mechanisms of ferroptosis. The figure shows the molecular mechanisms of ferroptosis, which can be simply divided into four categories. (A) The first one is regulated by the system Xc; (B) Then, the second molecular regulatory mechanism is mainly the GSH/GPX4 pathway, which is currently one of the most important antioxidant systems; (C) Third, the molecular mechanisms of iron metabolism, such as IREB2 and Prominin 2, are related to ferritin metabolism, and both Ferroportin and TFR1 such as ACSL4 and LPCAT3, regulatory pathways have an impact on iron transport; (D) The fourth category is the lipid metabolism-related pathway, such as ACSL4, LPCAT3, which have an impact on lipid peroxidation and ferroptosis.
